Reaction catalysed:
- tRNA(Ala) + L-alanine + ATP = L-alanyl-tRNA(Ala) + AMP + diphosphate
Rhea reactions: tRNA(Ala) + L-alanine + ATP = L-alanyl-tRNA(Ala) + AMP + diphosphate (RHEA:12540)
Cofactors recorded on its proteins: Zn(2+) (712)

- Methanoculleus marisnigri (strain ATCC 35101 / DSM 1498 / JR1): alaS (A3CVP2)
- Methanopyrus kandleri (strain AV19 / DSM 6324 / JCM 9639 / NBRC 100938): alaS (Q8TWY1)
- Methanoregula boonei (strain DSM 21154 / JCM 14090 / 6A8): alaS (A7I7S4)
- Methanosarcina acetivorans (strain ATCC 35395 / DSM 2834 / JCM 12185 / C2A): alaS (Q8TU79)
- Methanosarcina barkeri (strain Fusaro / DSM 804): alaS (Q46CS0)
- Methanosarcina mazei (strain ATCC BAA-159 / DSM 3647 / Goe1 / Go1 / JCM 11833 / OCM 88) (Methanosarcina frisia): alaS (Q8PWU0)
- Methanosphaera stadtmanae (strain ATCC 43021 / DSM 3091 / JCM 11832 / MCB-3): alaS (Q2NEW4)
- Methanospirillum hungatei JF-1 (strain ATCC 27890 / DSM 864 / NBRC 100397 / JF-1): alaS (Q2FQD6)
- Methanothermobacter thermautotrophicus (strain ATCC 29096 / DSM 1053 / JCM 10044 / NBRC 100330 / Delta H) (Methanobacterium thermoautotrophicum): alaS (O27718)
- Methanothrix thermoacetophila (strain DSM 6194 / JCM 14653 / NBRC 101360 / PT) (Methanosaeta thermophila): alaS (A0B6X3)
- Methylacidiphilum infernorum (isolate V4) (Methylokorus infernorum (strain V4)): alaS (B3E044)
- Methylibium petroleiphilum (strain ATCC BAA-1232 / LMG 22953 / PM1): alaS (A2SI90)
- Methylobacillus flagellatus (strain ATCC 51484 / DSM 6875 / VKM B-1610 / KT): alaS (Q1H3U9)
- Methylobacterium radiotolerans (strain ATCC 27329 / DSM 1819 / JCM 2831 / NBRC 15690 / NCIMB 10815 / 0-1): alaS (B1M0N0)
- Methylobacterium sp. (strain 4-46): alaS (B0UGC4)
- Methylococcus capsulatus (strain ATCC 33009 / NCIMB 11132 / Bath): alaS (Q60BS6)
- Methylorubrum extorquens (strain PA1) (Methylobacterium extorquens): alaS (A9W5Y4)
- Methylorubrum populi (strain ATCC BAA-705 / NCIMB 13946 / BJ001) (Methylobacterium populi): alaS (B1ZC90)
- Microcystis aeruginosa (strain NIES-843 / IAM M-2473): alaS (B0JI84)
- Micromonas pusilla (strain CCMP1545) (Picoplanktonic green alga): MICPUCDRAFT_16345 (C1MR42)
- Moorella thermoacetica (strain ATCC 39073 / JCM 9320): alaS (Q2RHZ3)
- Mus musculus (Mouse): Aars1 (Q8BGQ7), Aars2 (Q14CH7)
- Mycobacterium avium (strain 104): alaS (A0QI75)
- Mycobacterium bovis (strain ATCC BAA-935 / AF2122/97): alaS (Q7TYB1)
- Mycobacterium bovis (strain BCG / Pasteur 1173P2): alaS (A1KLQ3)
- Mycobacterium leprae (strain TN): alaS (Q9CCT0)
- Mycobacterium marinum (strain ATCC BAA-535 / M): alaS (B2HNC1)
- Mycobacterium sp. (strain JLS): alaS (A3PZ44)
- Mycobacterium sp. (strain KMS): alaS (A1UFI3)
- Mycobacterium sp. (strain MCS): alaS (Q1B9I0)
- Mycobacterium tuberculosis (strain ATCC 25177 / H37Ra): alaS (A5U5Q5)
- Mycobacterium tuberculosis (strain ATCC 25618 / H37Rv): alaS (P9WFW7)
- Mycobacterium tuberculosis (strain CDC 1551 / Oshkosh): alaS (P9WFW6)
- Mycobacterium ulcerans (strain Agy99): alaS (A0PPG6)
- Mycolicibacterium gilvum (strain PYR-GCK) (Mycobacterium gilvum (strain PYR-GCK)): alaS (A4TBW4)
- Mycolicibacterium paratuberculosis (strain ATCC BAA-968 / K-10) (Mycobacterium paratuberculosis): alaS (P61705)
- Mycolicibacterium smegmatis (strain ATCC 700084 / mc(2)155) (Mycobacterium smegmatis): alaS (A0QWQ4)
- Mycolicibacterium vanbaalenii (strain DSM 7251 / JCM 13017 / BCRC 16820 / KCTC 9966 / NRRL B-24157 / PYR-1) (Mycobacterium vanbaalenii): alaS (A1T8E8)
- Mycoplasma capricolum subsp. capricolum (strain California kid / ATCC 27343 / NCTC 10154): alaS (Q2SSW4)
- Mycoplasma mobile (strain ATCC 43663 / 163K / NCTC 11711) (Mesomycoplasma mobile): alaS (Q6KHK5)
- Mycoplasma mycoides subsp. mycoides SC (strain CCUG 32753 / NCTC 10114 / PG1): alaS (P61704)
- Mycoplasmoides gallisepticum (strain R(low / passage 15 / clone 2)) (Mycoplasma gallisepticum): alaS (Q7NBY8)
- Mycoplasmoides genitalium (strain ATCC 33530 / DSM 19775 / NCTC 10195 / G37) (Mycoplasma genitalium): alaS (P47534)
- Mycoplasmoides pneumoniae (strain ATCC 29342 / M129 / Subtype 1) (Mycoplasma pneumoniae): alaS (P75368)
- Mycoplasmopsis agalactiae (strain NCTC 10123 / CIP 59.7 / PG2) (Mycoplasma agalactiae): alaS (A5IYK5)
- Mycoplasmopsis pulmonis (strain UAB CTIP) (Mycoplasma pulmonis): alaS (Q98Q12)
- Mycoplasmopsis synoviae (strain 53) (Mycoplasma synoviae): alaS (Q4A633)
- Myxococcus xanthus (strain DK1622): alaS (Q1D084)
- Natranaerobius thermophilus (strain ATCC BAA-1301 / DSM 18059 / JW/NM-WN-LF): alaS (B2A5J7)
- Natronomonas pharaonis (strain ATCC 35678 / DSM 2160 / CIP 103997 / JCM 8858 / NBRC 14720 / NCIMB 2260 / Gabara) (Halobacterium pharaonis): alaS (Q3ITT7)
- Neisseria gonorrhoeae (strain ATCC 700825 / FA 1090): alaS (Q5F7C4)
- Neisseria meningitidis serogroup A / serotype 4A (strain DSM 15465 / Z2491): alaS (Q9JTG4)
- Neisseria meningitidis serogroup B (strain ATCC BAA-335 / MC58): alaS (Q9JYG6)
- Neisseria meningitidis serogroup C (strain 053442): alaS (A9M198)
- Neisseria meningitidis serogroup C / serotype 2a (strain ATCC 700532 / DSM 15464 / FAM18): alaS (A1KV20)
- Nitratidesulfovibrio vulgaris (strain ATCC 29579 / DSM 644 / CCUG 34227 / NCIMB 8303 / VKM B-1760 / Hildenborough) (Desulfovibrio vulgaris): alaS (P61700)
- Nitratidesulfovibrio vulgaris (strain DP4) (Desulfovibrio vulgaris): alaS (A1VEQ6)
- Nitratiruptor sp. (strain SB155-2): alaS (A6Q576)
- Nitrobacter hamburgensis (strain DSM 10229 / NCIMB 13809 / X14): alaS (Q1QMV7)
- Nitrobacter winogradskyi (strain ATCC 25391 / DSM 10237 / CIP 104748 / NCIMB 11846 / Nb-255): alaS (Q3ST43)
- Nitrosococcus oceani (strain ATCC 19707 / BCRC 17464 / JCM 30415 / NCIMB 11848 / C-107): alaS (Q3JCK8)
- Nitrosomonas europaea (strain ATCC 19718 / CIP 103999 / KCTC 2705 / NBRC 14298): alaS (Q82TF8)
- Nitrosomonas eutropha (strain DSM 101675 / C91 / Nm57): alaS (Q0AHX2)
- Nitrosopumilus maritimus (strain SCM1): alaS (A9A565)
- Nitrosospira multiformis (strain ATCC 25196 / NCIMB 11849 / C 71): alaS (Q2YD40)
- Nocardia farcinica (strain IFM 10152): alaS (Q5YTJ9)
- Nocardioides sp. (strain ATCC BAA-499 / JS614): alaS (A1SJC7)
- Nostoc punctiforme (strain ATCC 29133 / PCC 73102): alaS (B2J876)
- Nostoc sp. (strain PCC 7120 / SAG 25.82 / UTEX 2576): alaS (Q8YUD4)
- Novosphingobium aromaticivorans (strain ATCC 700278 / DSM 12444 / CCUG 56034 / CIP 105152 / NBRC 16084 / F199): alaS (Q2G8V0)
- Oceanobacillus iheyensis (strain DSM 14371 / CIP 107618 / JCM 11309 / KCTC 3954 / HTE831): alaS (Q8EPS9)
- Oenococcus oeni (strain ATCC BAA-331 / PSU-1): alaS (Q04EQ9)
- Oleidesulfovibrio alaskensis (strain ATCC BAA-1058 / DSM 17464 / G20) (Desulfovibrio alaskensis): alaS (Q30YS5)
- Onion yellows phytoplasma (strain OY-M): alaS (Q6YQR8)
- Opitutus terrae (strain DSM 11246 / JCM 15787 / PB90-1): alaS (B1ZZ40)
- Orientia tsutsugamushi (strain Boryong) (Rickettsia tsutsugamushi): alaS (A5CD03)
- Orientia tsutsugamushi (strain Ikeda) (Rickettsia tsutsugamushi): alaS (B3CST3)
- Oryza sativa subsp. indica (Rice): OsI_22356 (B8B4H5)
- Oryza sativa subsp. japonica (Rice): Os06g0245800 (B9FSH5)
- Ostreococcus lucimarinus (strain CCE9901): OSTLU_32618 (A4S051)
- Ostreococcus tauri (Marine green alga): Ot07g01880 (Q015G2)
- Paenarthrobacter aurescens (strain TC1): alaS (A1R709)
- Parabacteroides distasonis (strain ATCC 8503 / DSM 20701 / CIP 104284 / JCM 5825 / NCTC 11152): alaS (A6LEZ8)
- Paraburkholderia phymatum (strain DSM 17167 / CIP 108236 / LMG 21445 / STM815) (Burkholderia phymatum): alaS (B2JK72)
- Paraburkholderia phytofirmans (strain DSM 17436 / LMG 22146 / PsJN) (Burkholderia phytofirmans): alaS (B2SZN0)
- Paraburkholderia xenovorans (strain LB400): alaS (Q13W97)
- Paracidovorax citrulli (strain AAC00-1) (Acidovorax citrulli): alaS (A1TRL4)
- Paracoccus denitrificans (strain Pd 1222): alaS (A1AZL6)
- Parafrankia sp. (strain EAN1pec): alaS (A8LCW4)
- Paramagnetospirillum magneticum (strain ATCC 700264 / AMB-1) (Magnetospirillum magneticum): alaS (Q2W1D9)
- Parasynechococcus marenigrum (strain WH8102): alaS (Q7U3R9)
- Parvibaculum lavamentivorans (strain DS-1 / DSM 13023 / NCIMB 13966): alaS (A7HWA5)
- Pasteurella multocida (strain Pm70): alaS (P57933)
- Pectobacterium atrosepticum (strain SCRI 1043 / ATCC BAA-672) (Erwinia carotovora subsp. atroseptica): alaS (Q6D1T0)
- Pediococcus pentosaceus (strain ATCC 25745 / CCUG 21536 / LMG 10740 / 183-1w): alaS (Q03ER8)
- Pelagibacter ubique (strain HTCC1062): alaS (Q4FMX6)
- Pelobacter propionicus (strain DSM 2379 / NBRC 103807 / OttBd1): alaS (A1ATU9)
- Pelotomaculum thermopropionicum (strain DSM 13744 / JCM 10971 / SI): alaS (A5D3F4)
- Petrotoga mobilis (strain DSM 10674 / SJ95): alaS (A9BJE0)
- Phocaeicola vulgatus (strain ATCC 8482 / DSM 1447 / JCM 5826 / CCUG 4940 / NBRC 14291 / NCTC 11154) (Bacteroides vulgatus): alaS (A6L1L8)
- Photobacterium profundum (strain SS9): alaS (Q6LMU3)
- Photorhabdus laumondii subsp. laumondii (strain DSM 15139 / CIP 105565 / TT01) (Photorhabdus luminescens subsp. laumondii): alaS (Q7N7A5)
- Picosynechococcus sp. (strain ATCC 27264 / PCC 7002 / PR-6) (Agmenellum quadruplicatum): alaS (B1XP68)
- Picrophilus torridus (strain ATCC 700027 / DSM 9790 / JCM 10055 / NBRC 100828 / KAW 2/3): alaS (Q6L1Z4)
- Polaromonas naphthalenivorans (strain CJ2): alaS (A1VQK2)
- Polaromonas sp. (strain JS666 / ATCC BAA-500): alaS (Q129G8)
- Polynucleobacter asymbioticus (strain DSM 18221 / CIP 109841 / QLW-P1DMWA-1) (Polynucleobacter necessarius subsp. asymbioticus): alaS (A4SZL8)
- Pongo abelii (Sumatran orangutan) (Pongo pygmaeus abelii): AARS1 (Q5RC02)
- Populus trichocarpa (Western balsam poplar) (Populus balsamifera subsp. trichocarpa): POPTRDRAFT_821063 (B9HQZ6)
- Porphyromonas gingivalis (strain ATCC BAA-308 / W83): alaS (Q7MV54)
- Prochlorococcus marinus (strain AS9601): alaS (A2BNH2)
- Prochlorococcus marinus (strain MIT 9211): alaS (A9B9E5)
- Prochlorococcus marinus (strain MIT 9215): alaS (A8G242)
- Prochlorococcus marinus (strain MIT 9301): alaS (A3PA95)
- Prochlorococcus marinus (strain MIT 9303): alaS (A2CDK7)
- Prochlorococcus marinus (strain MIT 9312): alaS (Q31DD9)
- Prochlorococcus marinus (strain MIT 9313): alaS (Q7V419)
- Prochlorococcus marinus (strain MIT 9515): alaS (A2BTZ9)
- Prochlorococcus marinus (strain NATL1A): alaS (A2BZG2)
- Prochlorococcus marinus (strain NATL2A): alaS (Q46I13)
- Prochlorococcus marinus (strain SARG / CCMP1375 / SS120): alaS (Q7VEG5)
- Prochlorococcus marinus subsp. pastoris (strain CCMP1986 / NIES-2087 / MED4): alaS (Q7V3N0)
- Protochlamydia amoebophila (strain UWE25): alaS (Q6MB06)
- Pseudoalteromonas atlantica (strain T6c / ATCC BAA-1087): alaS (Q15RG5)
- Pseudoalteromonas translucida (strain TAC 125): alaS (Q3ILF3)
- Pseudomonas aeruginosa (strain ATCC 15692 / DSM 22644 / CIP 104116 / JCM 14847 / LMG 12228 / 1C / PRS 101 / PAO1): alaS (Q9I553)
- Pseudomonas aeruginosa (strain UCBPP-PA14): alaS (Q02I63)
- Pseudomonas entomophila (strain DSM 28517 / CCUG 61470 / CECT 7985 / L48): alaS (Q1I6Z8)
- Pseudomonas fluorescens (strain ATCC BAA-477 / NRRL B-23932 / Pf-5): alaS (Q4K843)
- Pseudomonas fluorescens (strain Pf0-1): alaS (Q3K892)
- Pseudomonas paraeruginosa (strain DSM 24068 / PA7) (Pseudomonas aeruginosa (strain PA7)): alaS (A6VA71)
- Pseudomonas putida (strain ATCC 47054 / DSM 6125 / CFBP 8728 / NCIMB 11950 / KT2440): alaS (Q88EI8)
- Pseudomonas putida (strain ATCC 700007 / DSM 6899 / JCM 31910 / BCRC 17059 / LMG 24140 / F1): alaS (A5W0D9)
- Pseudomonas putida (strain GB-1): alaS (B0KR43)
- Pseudomonas putida (strain W619): alaS (B1JCG9)
- Pseudomonas savastanoi pv. phaseolicola (strain 1448A / Race 6) (Pseudomonas syringae pv. phaseolicola (strain 1448A / Race 6)): alaS (Q48G25)
- Pseudomonas syringae pv. syringae (strain B728a): alaS (Q4ZQI4)
- Pseudomonas syringae pv. tomato (strain ATCC BAA-871 / DC3000): alaS (Q885J0)
- Pseudothermotoga lettingae (strain ATCC BAA-301 / DSM 14385 / NBRC 107922 / TMO) (Thermotoga lettingae): alaS (A8F866)
- Psychrobacter arcticus (strain DSM 17307 / VKM B-2377 / 273-4): alaS (Q4FRQ0)
- Psychrobacter cryohalolentis (strain ATCC BAA-1226 / DSM 17306 / VKM B-2378 / K5): alaS (Q1QA88)
- Psychrobacter sp. (strain PRwf-1): alaS (A5WFW1)
- Psychromonas ingrahamii (strain DSM 17664 / CCUG 51855 / 37): alaS (A1T001)
- Pyrobaculum aerophilum (strain ATCC 51768 / DSM 7523 / JCM 9630 / CIP 104966 / NBRC 100827 / IM2): alaS (Q8ZSV6)
- Pyrobaculum arsenaticum (strain DSM 13514 / JCM 11321 / PZ6): alaS (A4WN07)
- Pyrobaculum calidifontis (strain DSM 21063 / JCM 11548 / VA1): alaS (A3MXP1)
- Pyrobaculum islandicum (strain DSM 4184 / JCM 9189 / GEO3): alaS (A1RT13)
- Pyrobaculum neutrophilum (strain DSM 2338 / JCM 9278 / NBRC 100436 / V24Sta) (Thermoproteus neutrophilus): alaS (B1YDH4)
- Pyrococcus abyssi (strain GE5 / Orsay): alaS (Q9UY36)
- Pyrococcus furiosus (strain ATCC 43587 / DSM 3638 / JCM 8422 / Vc1): alaS (Q8U425)
- Pyrococcus horikoshii (strain ATCC 700860 / DSM 12428 / JCM 9974 / NBRC 100139 / OT-3): alaS (O58035)
- Ralstonia nicotianae (strain ATCC BAA-1114 / GMI1000) (Ralstonia solanacearum): alaS (Q8Y193)
- Rattus norvegicus (Rat): Aars1 (P50475), Aars2 (D3ZX08)
- Renibacterium salmoninarum (strain ATCC 33209 / DSM 20767 / JCM 11484 / NBRC 15589 / NCIMB 2235): alaS (A9WSC4)
- Rhizobium etli (strain ATCC 51251 / DSM 11541 / JCM 21823 / NBRC 15573 / CFN 42): alaS (Q2K7T4)
- Rhizobium johnstonii (strain DSM 114642 / LMG 32736 / 3841) (Rhizobium leguminosarum bv. viciae): alaS (Q1MFZ9)
- Rhizobium leguminosarum bv. viciae: alaS (P24075)
- Rhizobium meliloti (strain 1021) (Ensifer meliloti) (Sinorhizobium meliloti): alaS (P27866)
- Rhizorhabdus wittichii (strain DSM 6014 / CCUG 31198 / JCM 15750 / NBRC 105917 / EY 4224 / RW1) (Sphingomonas wittichii): alaS (A5V3L0)
- Rhodococcus jostii (strain RHA1): alaS (Q0S0N7)
- Rhodopirellula baltica (strain DSM 10527 / NCIMB 13988 / SH1): alaS (Q7UFH9)
- Rhodopseudomonas palustris (strain ATCC BAA-98 / CGA009): alaS (P61706)
- Rhodopseudomonas palustris (strain BisA53): alaS (Q07R87)
- Rhodopseudomonas palustris (strain BisB18): alaS (Q218Q3)
- Rhodopseudomonas palustris (strain BisB5): alaS (Q13AB9)
- Rhodopseudomonas palustris (strain HaA2): alaS (Q2ITM9)
- Rhodospirillum rubrum (strain ATCC 11170 / ATH 1.1.1 / DSM 467 / LMG 4362 / NCIMB 8255 / S1): alaS (Q2RQI0)
- Rickettsia akari (strain Hartford): alaS (A8GQ73)
- Rickettsia bellii (strain RML369-C): alaS (Q1RKG2)
- Rickettsia canadensis (strain McKiel): alaS (A8F078)
- Rickettsia conorii (strain ATCC VR-613 / Malish 7): alaS (Q92G00)
- Rickettsia felis (strain ATCC VR-1525 / URRWXCal2) (Rickettsia azadi): alaS (Q4UJT5)
- Rickettsia massiliae (strain Mtu5): alaS (A8F323)
- Rickettsia prowazekii (strain Madrid E): alaS (Q9ZCA4)
- Rickettsia rickettsii (strain Iowa): alaS (B0BVK9)
- Rickettsia rickettsii (strain Sheila Smith): alaS (A8GU16)
- Rickettsia typhi (strain ATCC VR-144 / Wilmington): alaS (Q68VQ7)
- Roseiflexus castenholzii (strain DSM 13941 / HLO8): alaS (A7NQA5)
- Roseiflexus sp. (strain RS-1): alaS (A5UY81)
- Roseobacter denitrificans (strain ATCC 33942 / OCh 114) (Erythrobacter sp. (strain OCh 114)) (Roseobacter denitrificans): alaS (Q165U5)
- Rubrobacter xylanophilus (strain DSM 9941 / JCM 11954 / NBRC 16129 / PRD-1): alaS (Q1AWA6)
- Ruegeria pomeroyi (strain ATCC 700808 / DSM 15171 / DSS-3) (Silicibacter pomeroyi): alaS (Q5LRU1)
- Ruegeria sp. (strain TM1040) (Silicibacter sp.): alaS (Q1GHA1)
- Ruthia magnifica subsp. Calyptogena magnifica: alaS (A1AXE0)
- Saccharolobus islandicus (strain L.S.2.15 / Lassen #1) (Sulfolobus islandicus): alaS (C3MR87)
- Saccharolobus islandicus (strain M.14.25 / Kamchatka #1) (Sulfolobus islandicus): alaS (C3MXH6)
- Saccharolobus islandicus (strain M.16.27) (Sulfolobus islandicus): alaS (C3MZC2)
- Saccharolobus islandicus (strain M.16.4 / Kamchatka #3) (Sulfolobus islandicus): alaS (C4KIK1)
- Saccharolobus islandicus (strain Y.G.57.14 / Yellowstone #1) (Sulfolobus islandicus): alaS (C3N7E3)
- Saccharolobus islandicus (strain Y.N.15.51 / Yellowstone #2) (Sulfolobus islandicus): alaS (C3NG91)
- Saccharolobus solfataricus (strain ATCC 35092 / DSM 1617 / JCM 11322 / P2) (Sulfolobus solfataricus): alaS (P96041)
- Saccharomyces cerevisiae (strain ATCC 204508 / S288c) (Baker's yeast): ALA1 (P40825)
- Saccharophagus degradans (strain 2-40 / ATCC 43961 / DSM 17024): alaS (Q21L68)
- Saccharopolyspora erythraea (strain ATCC 11635 / DSM 40517 / JCM 4748 / NBRC 13426 / NCIMB 8594 / NRRL 2338): alaS (A4FBD3)
- Salinibacter ruber (strain DSM 13855 / M31): alaS (Q2S2B6)
- Salinispora arenicola (strain CNS-205): alaS (A8LXY8)
- Salinispora tropica (strain ATCC BAA-916 / DSM 44818 / JCM 13857 / NBRC 105044 / CNB-440): alaS (A4X5Z0)
- Salmonella arizonae (strain ATCC BAA-731 / CDC346-86 / RSK2980): alaS (A9MFZ1)
- Salmonella choleraesuis (strain SC-B67): alaS (Q57KU6)
- Salmonella paratyphi A (strain ATCC 9150 / SARB42): alaS (Q5PF17)
- Salmonella paratyphi B (strain ATCC BAA-1250 / SPB7): alaS (A9N0C1)
- Salmonella typhi: alaS (Q8Z4D5)
- Salmonella typhimurium (strain LT2 / SGSC1412 / ATCC 700720): alaS (Q8ZMK6)
- Schizosaccharomyces pombe (strain 972 / ATCC 24843) (Fission yeast): ala1 (O13914)
- Serratia proteamaculans (strain 568): alaS (A8GA09)
- Shewanella amazonensis (strain ATCC BAA-1098 / SB2B): alaS (A1S4E9)
- Shewanella baltica (strain OS155 / ATCC BAA-1091): alaS (A3D783)
- Shewanella baltica (strain OS185): alaS (A6WR16)
- Shewanella baltica (strain OS195): alaS (A9KYF8)
- Shewanella denitrificans (strain OS217 / ATCC BAA-1090 / DSM 15013): alaS (Q12PX7)
- Shewanella frigidimarina (strain NCIMB 400): alaS (Q085Z9)
- Shewanella halifaxensis (strain HAW-EB4): alaS (B0TK15)
- Shewanella loihica (strain ATCC BAA-1088 / PV-4): alaS (A3QC89)
- Shewanella oneidensis (strain ATCC 700550 / JCM 31522 / CIP 106686 / LMG 19005 / NCIMB 14063 / MR-1): alaS (Q8EBS1)
- Shewanella pealeana (strain ATCC 700345 / ANG-SQ1): alaS (A8H1T6)
- Shewanella putrefaciens (strain CN-32 / ATCC BAA-453): alaS (A4Y931)
- Shewanella sediminis (strain HAW-EB3): alaS (A8FSV6)
- Shewanella sp. (strain ANA-3): alaS (A0KU94)
- Shewanella sp. (strain MR-4): alaS (Q0HL60)
- Shewanella sp. (strain MR-7): alaS (Q0HXF8)
- Shewanella sp. (strain W3-18-1): alaS (A1RHG5)
- Shewanella woodyi (strain ATCC 51908 / MS32): alaS (B1KPS5)
- Shigella boydii serotype 18 (strain CDC 3083-94 / BS512): alaS (B2U049)
- Shigella boydii serotype 4 (strain Sb227): alaS (Q31X62)
- Shigella dysenteriae serotype 1 (strain Sd197): alaS (Q32CN1)
- Shigella flexneri: alaS (Q7UBU3)
- Shigella flexneri serotype 5b (strain 8401): alaS (Q0T1C3)
- Shigella sonnei (strain Ss046): alaS (Q3YYG6)
- Shouchella clausii (strain KSM-K16) (Alkalihalobacillus clausii): alaS (Q5WHM8)
- Sinorhizobium medicae (strain WSM419) (Ensifer medicae): alaS (A6U9N4)
- Sodalis glossinidius (strain morsitans): alaS (Q2NVL2)
- Solibacter usitatus (strain Ellin6076): alaS (Q01XA0)
- Sorangium cellulosum (strain So ce56) (Polyangium cellulosum (strain So ce56)): alaS (A9FRF5)
- Sorghum bicolor (Sorghum) (Sorghum vulgare): Sb10g008780 (C5Z7K4)
- Sphingopyxis alaskensis (strain DSM 13593 / LMG 18877 / RB2256) (Sphingomonas alaskensis): alaS (Q1GSD9)
- Staphylococcus aureus (strain COL): alaS (Q5HFE4)
- Staphylococcus aureus (strain JH1): alaS (A6U287)
- Staphylococcus aureus (strain JH9): alaS (A5ITE3)
- Staphylococcus aureus (strain MRSA252): alaS (Q6GG85)
- Staphylococcus aureus (strain MSSA476): alaS (Q6G8V1)
- Staphylococcus aureus (strain MW2): alaS (Q8NW87)
- Staphylococcus aureus (strain Mu3 / ATCC 700698): alaS (A7X328)
- Staphylococcus aureus (strain Mu50 / ATCC 700699): alaS (P67010)
- Staphylococcus aureus (strain N315): alaS (P67011)
- Staphylococcus aureus (strain NCTC 8325 / PS 47): alaS (Q2FXV9)
- Staphylococcus aureus (strain Newman): alaS (A6QHF9)
- Staphylococcus aureus (strain USA300 / TCH1516): alaS (A8Z4F6)
- Staphylococcus aureus (strain USA300): alaS (Q2FGA8)
- Staphylococcus aureus (strain bovine RF122 / ET3-1): alaS (Q2YT60)
- Staphylococcus epidermidis (strain ATCC 12228 / FDA PCI 1200): alaS (Q8CSA7)
- Staphylococcus epidermidis (strain ATCC 35984 / DSM 28319 / BCRC 17069 / CCUG 31568 / BM 3577 / RP62A): alaS (Q5HNT2)
- Staphylococcus haemolyticus (strain JCSC1435): alaS (Q4L6W5)
- Staphylococcus saprophyticus subsp. saprophyticus (strain ATCC 15305 / DSM 20229 / NCIMB 8711 / NCTC 7292 / S-41): alaS (Q49Y56)
- Staphylothermus marinus (strain ATCC 43588 / DSM 3639 / JCM 9404 / F1): alaS (A3DNI3)
- Stenotrophomonas maltophilia (strain K279a): alaS (B2FL33)
- Streptococcus agalactiae serotype III (strain NEM316): alaS (Q8E600)
- Streptococcus agalactiae serotype Ia (strain ATCC 27591 / A909 / CDC SS700): alaS (Q3K1P7)
- Streptococcus agalactiae serotype V (strain ATCC BAA-611 / 2603 V/R): alaS (Q8E0C4)
- Streptococcus gordonii (strain Challis / ATCC 35105 / BCRC 15272 / CH1 / DL1 / V288): alaS (A8AYI8)
- Streptococcus mutans serotype c (strain ATCC 700610 / UA159): alaS (Q8CWY0)
- Streptococcus pneumoniae (strain ATCC BAA-255 / R6): alaS (Q8DPC7)
- Streptococcus pneumoniae (strain CGSP14): alaS (B2IQK0)
- Streptococcus pneumoniae (strain Hungary19A-6): alaS (B1ICI3)
- Streptococcus pneumoniae serotype 2 (strain D39 / NCTC 7466): alaS (Q04JW5)
- Streptococcus pneumoniae serotype 4 (strain ATCC BAA-334 / TIGR4): alaS (Q97Q48)
- Streptococcus pyogenes serotype M1: alaS (Q99Z57)
- Streptococcus pyogenes serotype M12 (strain MGAS2096): alaS (Q1JB08)
- Streptococcus pyogenes serotype M12 (strain MGAS9429): alaS (Q1JL53)
- Streptococcus pyogenes serotype M18 (strain MGAS8232): alaS (Q8P0E6)
- Streptococcus pyogenes serotype M2 (strain MGAS10270): alaS (Q1JG77)
- Streptococcus pyogenes serotype M28 (strain MGAS6180): alaS (Q48SS4)
- Streptococcus pyogenes serotype M3 (strain ATCC BAA-595 / MGAS315): alaS (P0DG24)
- Streptococcus pyogenes serotype M3 (strain SSI-1): alaS (P0DG25)
- Streptococcus pyogenes serotype M4 (strain MGAS10750): alaS (Q1J5Z4)
- Streptococcus pyogenes serotype M5 (strain Manfredo): alaS (A2RDY3)
- Streptococcus pyogenes serotype M6 (strain ATCC BAA-946 / MGAS10394): alaS (Q5XBH1)
- Streptococcus sanguinis (strain SK36): alaS (A3CLY3)
- Streptococcus suis (strain 05ZYH33): alaS (A4VVR3)
- Streptococcus suis (strain 98HAH33): alaS (A4W221)
- Streptococcus thermophilus (strain ATCC BAA-250 / LMG 18311): alaS (Q5M5L5)
- Streptococcus thermophilus (strain ATCC BAA-491 / LMD-9): alaS (Q03LZ8)
- Streptococcus thermophilus (strain CNRZ 1066): alaS (Q5M126)
- Streptomyces avermitilis (strain ATCC 31267 / DSM 46492 / JCM 5070 / NBRC 14893 / NCIMB 12804 / NRRL 8165 / MA-4680): alaS (Q827S4)
- Streptomyces coelicolor (strain ATCC BAA-471 / A3(2) / M145): alaS (Q9KXP9)
- Streptomyces griseus subsp. griseus (strain JCM 4626 / CBS 651.72 / NBRC 13350 / KCC S-0626 / ISP 5235): alaS (B1W3I1)
- Stutzerimonas stutzeri (strain A1501) (Pseudomonas stutzeri): alaS (A4VJB3)
- Sulfolobus acidocaldarius (strain ATCC 33909 / DSM 639 / JCM 8929 / NBRC 15157 / NCIMB 11770): alaS (P35029)
- Sulfurihydrogenibium sp. (strain YO3AOP1): alaS (B2V709)
- Sulfurimonas denitrificans (strain ATCC 33889 / DSM 1251) (Thiomicrospira denitrificans (strain ATCC 33889 / DSM 1251)): alaS (Q30PA9)
- Sulfurisphaera tokodaii (strain DSM 16993 / JCM 10545 / NBRC 100140 / 7) (Sulfolobus tokodaii): alaS (Q971J4)
- Sulfurovum sp. (strain NBC37-1): alaS (A6Q747)
- Symbiobacterium thermophilum (strain DSM 24528 / JCM 14929 / IAM 14863 / T): alaS (Q67MV8)
- Synechococcus elongatus (strain ATCC 33912 / PCC 7942 / FACHB-805) (Anacystis nidulans R2): alaS (Q31PW3)
- Synechococcus sp. (strain ATCC 27144 / PCC 6301 / SAUG 1402/1) (Anacystis nidulans): alaS (Q5N4B5)
- Synechococcus sp. (strain CC9311): alaS (Q0I6G6)
- Synechococcus sp. (strain CC9605): alaS (Q3AGN4)
- Synechococcus sp. (strain CC9902): alaS (Q3AVV3)
- Synechococcus sp. (strain JA-2-3B'a(2-13)) (Cyanobacteria bacterium Yellowstone B-Prime): alaS (Q2JLC4)
- Synechococcus sp. (strain JA-3-3Ab) (Cyanobacteria bacterium Yellowstone A-Prime): alaS (Q2JTG8)
- Synechococcus sp. (strain RCC307): alaS (A5GWM4)
- Synechococcus sp. (strain WH7803): alaS (A5GPF9)
- Synechocystis sp. (strain ATCC 27184 / PCC 6803 / Kazusa): alaS (P74423)
- Syntrophobacter fumaroxidans (strain DSM 10017 / MPOB): alaS (A0LLA3)
- Syntrophomonas wolfei subsp. wolfei (strain DSM 2245B / Goettingen): alaS (Q0AZQ1)
- Syntrophotalea carbinolica (strain DSM 2380 / NBRC 103641 / GraBd1) (Pelobacter carbinolicus): alaS (Q3A1W0)
- Syntrophus aciditrophicus (strain SB): alaS (Q2LPL7)
- Thermoanaerobacter pseudethanolicus (strain ATCC 33223 / 39E) (Clostridium thermohydrosulfuricum): alaS (B0K994)
- Thermoanaerobacter sp. (strain X514): alaS (B0K0Q1)
- Thermobifida fusca (strain YX): alaS (Q47N66)
- Thermococcus kodakarensis (strain ATCC BAA-918 / JCM 12380 / KOD1) (Pyrococcus kodakaraensis (strain KOD1)): alaS (Q5JIL7)
- Thermofilum pendens (strain DSM 2475 / Hrk 5): alaS (A1RWQ1)
- Thermoplasma acidophilum (strain ATCC 25905 / DSM 1728 / JCM 9062 / NBRC 15155 / AMRC-C165): alaS (Q9HJW4)
- Thermoplasma volcanium (strain ATCC 51530 / DSM 4299 / JCM 9571 / NBRC 15438 / GSS1): alaS (Q97AH7)
- Thermosipho melanesiensis (strain DSM 12029 / CIP 104789 / BI429): alaS (A6LMH9)
- Thermosynechococcus vestitus (strain NIES-2133 / IAM M-273 / BP-1): alaS (Q8DH56)
- Thermotoga maritima (strain ATCC 43589 / DSM 3109 / JCM 10099 / NBRC 100826 / MSB8): alaS (Q9X1B6)
- Thermotoga petrophila (strain ATCC BAA-488 / DSM 13995 / JCM 10881 / RKU-1): alaS (A5IMH8)
- Thermotoga sp. (strain RQ2): alaS (B1LBS9)
- Thermus thermophilus (strain ATCC 27634 / DSM 579 / HB8): alaS (P74941)
- Thermus thermophilus (strain ATCC BAA-163 / DSM 7039 / HB27): alaS (P61707)
- Thiobacillus denitrificans (strain ATCC 25259 / T1): alaS (Q3SLA9)
- Treponema denticola (strain ATCC 35405 / DSM 14222 / CIP 103919 / JCM 8153 / KCTC 15104): alaS (P61708)
- Treponema pallidum (strain DSM 117211 / Nichols): alaS (O83980)
- Trichodesmium erythraeum (strain IMS101): alaS (Q10VG8)
- Trichormus variabilis (strain ATCC 29413 / PCC 7937) (Anabaena variabilis): alaS (Q3MGN4)
- Tropheryma whipplei (strain TW08/27) (Whipple's bacillus): alaS (Q83HV0)
- Tropheryma whipplei (strain Twist) (Whipple's bacillus): alaS (Q83GD1)
- Ureaplasma parvum serovar 3 (strain ATCC 27815 / 27 / NCTC 11736): alaS (B1AJ08)
- Ureaplasma parvum serovar 3 (strain ATCC 700970): alaS (Q9PQC2)
- Verminephrobacter eiseniae (strain EF01-2): alaS (A1WIG8)
- Vesicomyosocius okutanii subsp. Calyptogena okutanii (strain HA): alaS (A5CVU0)
- Vibrio campbellii (strain ATCC BAA-1116): alaS (A7MYT5)
- Vibrio cholerae serotype O1 (strain ATCC 39315 / El Tor Inaba N16961): alaS (Q56648)
- Vibrio cholerae serotype O1 (strain ATCC 39541 / Classical Ogawa 395 / O395): alaS (A5F9B7)
- Vibrio parahaemolyticus serotype O3:K6 (strain RIMD 2210633): alaS (Q87LR3)
- Vibrio vulnificus (strain CMCP6): alaS (Q8DC49)
- Vibrio vulnificus (strain YJ016): alaS (Q7MHR6)
- Wigglesworthia glossinidia brevipalpis: alaS (Q8D2W8)
- Wolbachia pipientis wMel: alaS (P61709)
- Wolbachia sp. subsp. Brugia malayi (strain TRS): alaS (Q5GSS5)
- Wolinella succinogenes (strain ATCC 29543 / DSM 1740 / CCUG 13145 / JCM 31913 / LMG 7466 / NCTC 11488 / FDC 602W) (Vibrio succinogenes): alaS (Q7MAD3)
- Xanthobacter versatilis: alaS (A7IMR0)
- Xanthomonas campestris pv. campestris (strain 8004): alaS (Q4UTR6)
- Xanthomonas campestris pv. campestris (strain ATCC 33913 / DSM 3586 / NCPPB 528 / LMG 568 / P 25): alaS (Q8P9X0)
- Xanthomonas campestris pv. campestris (strain B100): alaS (B0RTY1)
- Xanthomonas citri pv. citri (strain 306): alaS (Q8PLQ0)
- Xanthomonas euvesicatoria pv. vesicatoria (strain 85-10) (Xanthomonas campestris pv. vesicatoria): alaS (Q3BUQ7)
- Xanthomonas oryzae pv. oryzae (strain KACC10331 / KXO85): alaS (Q5GYM8)
- Xanthomonas oryzae pv. oryzae (strain MAFF 311018): alaS (Q2P1N1)
- Xanthomonas oryzae pv. oryzae (strain PXO99A): alaS (B2SUD0)
- Xylella fastidiosa (strain 9a5c): alaS (Q9PH22)
- Xylella fastidiosa (strain M12): alaS (B0U1K9)
- Xylella fastidiosa (strain M23): alaS (B2I6K2)
- Xylella fastidiosa (strain Temecula1 / ATCC 700964): alaS (Q87F43)
- Yersinia enterocolitica serotype O:8 / biotype 1B (strain NCTC 13174 / 8081): alaS (A1JK09)
- Yersinia pestis: alaS (Q8ZBT8)
- Yersinia pestis (strain Pestoides F): alaS (A4TQ52)
- Yersinia pestis bv. Antiqua (strain Angola): alaS (A9R0V7)
- Yersinia pestis bv. Antiqua (strain Antiqua): alaS (Q1C420)
- Yersinia pestis bv. Antiqua (strain Nepal516): alaS (Q1CLK9)
- Yersinia pseudotuberculosis serotype I (strain IP32953): alaS (Q66E68)
- Yersinia pseudotuberculosis serotype IB (strain PB1/+): alaS (B2K5X9)
- Yersinia pseudotuberculosis serotype O:1b (strain IP 31758): alaS (A7FLR7)
- Yersinia pseudotuberculosis serotype O:3 (strain YPIII): alaS (B1JJA0)
- Zymomonas mobilis subsp. mobilis (strain ATCC 31821 / ZM4 / CP4): alaS (Q9RNN8)

This is EC 6.1.1.7, alanine--tRNA ligase.
Other names: alanine translase; alanyl-tRNA synthetase
Class: Ligases (EC 6.-.-.-) > Forming carbon-oxygen bonds (EC 6.1.-.-) > Ligases forming aminoacyl-tRNA and related compounds (EC 6.1.1.-) (part 2 of 2)
